MNXR192864: reaction in the MetaNetX namespace

Reaction: precolibactin 16b (MNXM1132180) + a reduced two electron carrier (MNXM36) = precolibactin 16a (MNXM1132181) + Acceptor (MNXM8975)
Not balanced or not checked.
Compounds:
- precolibactin 16b (MNXM1132180; metacycM:CPD-22720), C37H39N9O6S2, charge 0, SMILES C[C@H]1CCC(C2=C(CC(=O)NCC(=O)C3=CSC(C(=N)C(=O)C4=CSC(CNC(=O)CC5=C(C6=N[C@@H](C)CC6)C(=O)NC56CC6)=N4)=N3)C3(CC3)NC2=O)=N1
- a reduced two electron carrier (MNXM36; metacycM:Donor-H2), H4*, charge 0, SMILES [H][*]([H])([H])[H]
- precolibactin 16a (MNXM1132181; metacycM:CPD-22721), C37H42N9O6S2, charge 1, SMILES C[C@H]1CCC(C2=C(CC(=O)NCC(=O)C3=CSC([C@@H]([NH3+])C(=O)C4=CSC(CNC(=O)CC5=C(C6=N[C@@H](C)CC6)C(=O)NC56CC6)=N4)=N3)C3(CC3)NC2=O)=N1
- Acceptor (MNXM8975; keggC:C00028)

The same reaction in each source database:
- MetaCyc RXN-21102: precolibactin 16a + an oxidized electron carrier => precolibactin 16b + a reduced two electron carrier + H+
